CCDC88A: pathway-derived functional interactions
Reactome functional interaction network. Organism: Homo sapiens.

CCDC88A is acted on by [expression control] TCF7L2.